# hsa-miR-7107-5p

Organism: Mus musculus
Source: miRTarBase
Content: experimentally tested microRNA to target interactions; genes are those of the organism named

Weak evidence from HITS-CLIP聽, PMID 24038734 (1):
Vav3
